Organism: Homo sapiens

Complexes listed under this subunit:
[this subunit] x3 [PDB; PDB:2ggt, PDB:1wp0]

Subunit: SCO1